Organism: Rattus norvegicus
Assembly: Heterodimer

Components:
- Ccne2 (UniProt D3ZQ41), 1 copy
- Cdk2 (Cyclin-dependent kinase 2, UniProt Q63699), 1 copy

EC: 2.7.11.22
Evidence: biological system reconstruction evidence based on orthology evidence used in manual assertion (ECO:0005544)
References: PMID 15838514

Complex: Cyclin E2-CDK2 complex
Complex Portal accession: CPX-2084

Required for G1 to S phase transition of the mitotic cell cycle. Hyper-phosphorylation of Rb proteins by cyclin E:CDK2 complexes leads to their inactivation which allows transcription of E2F-controlled genes such as cyclin E1 itself. Additional substrates include the p27 cell cycle inhibitor and the NPAT/p220 transcription factor Complex formation enables substrate binding to the kinase.

Gene Ontology: cyclin E2-CDK2 complex (GO:0097135); G1/S transition of mitotic cell cycle (GO:0000082)